PLOD2 (Homo sapiens): relations recorded in KEGG
Pathway Commons derived these pairs by rule from the database's reactions. Any PMIDs belong to those reactions, and may not test the pair.

PLOD2 catalyses a step that follows the step catalysed by ABAT; AGXT; BCAT2; DLD; DLST; GLUD2; GOT2; IDH1; IDH2; IDH3A; IDH3B; IDH3G; IL4I1; KYAT1; NIT2; OAT; OGDH; OGDHL; P4HA1; P4HA2; P4HA3; PSAT1; TAT.
PLOD2 catalyses a step that precedes the step catalysed by ALDH5A1; DHODH; OXCT2; P4HA1; P4HA2; P4HA3; SDHA; SUCLA2; SUCLG1; SUCLG2.